Pathway figure: Pathway analysis highlights opposing regulation of a DNA repair pathway in radioresistant versus radiosensitive cells
Paper: RNA-seq profiling of a radiation resistant and radiation sensitive prostate cancer cell line highlights opposing regulation of DNA repair and targets for radiosensitization. Arabella Young, et al. BMC Cancer. 2014;14:808. PMC4233036, F2
Candidate Homo sapiens genes, from OCR of the figure and alias matching: ATM, MDC1, IFNG, ATR

Caption: Pathway analysis highlights opposing regulation of a DNA repair pathway in radioresistant versus radiosensitive cells. Gene lists determined by RNA-seq for the (A) PC-3 and (B) LNCaP cell lines 24 hours after 2 Gy irradiation were analysed using IPA. DNA repair pathways were identified as being significantly altered in response to RT (q-value 1x10−10). Significantly up-regulated genes are coloured red and down-regulated green, those present within our data set but not significant are shown in grey. Significant genes were defined as reporting a log2 fold change >1 and a q-value <0.05. Arrows indicate gene products which were found to be oppositely regulated.
